Pathway figure: Beta-Asarone Ameliorates Beta-Amyloid–Induced Neurotoxicity in PC12 Cells by Activating P13K/Akt/Nrf2 Signaling Pathway
Paper: β-Asarone Ameliorates β-Amyloid–Induced Neurotoxicity in PC12 Cells by Activating P13K/Akt/Nrf2 Signaling Pathway. Miaomiao Meng, et al. Front Pharmacol. 2021;12:659955. PMC8141729, F7
Text mining of the figure suggests these Homo sapiens genes: BAX, CAT, MAF, KEAP1

Caption: Schematic diagram of the possible mechanism underlying the neuroprotective effects of β-asarone on PC12 cells.
